vacuolar protein sorting-associated protein 3
KEGG ortholog K20177
Symbol: VPS3, TGFBRAP1

Pathways:
- Autophagy - yeast (map04138)
- Efferocytosis (map04148)

Functional classification:
- KEGG Orthology (KO) > Brite Hierarchies > Protein families: genetic information processing > Membrane trafficking
- Membrane trafficking > Endosome - Lysosome transport > Tethering complex > CORVET complex

Genes in model organisms:
- Homo sapiens (human): TGFBRAP1
- Mus musculus (house mouse): Tgfbrap1
- Saccharomyces cerevisiae (budding yeast): VPS3
- Arabidopsis thaliana (thale cress): AT1G22860
- Rattus norvegicus (rat): Tgfbrap1
- Schizosaccharomyces pombe (fission yeast): vps3
- Oryza sativa japonica (Japanese rice): 4337547

Cross-references:
- COG: COG5271
- GO: 0033263

References:
- Raymond CK et al. Molecular analysis of the yeast VPS3 gene and the role of its product in vacuolar protein sorting and vacuolar segregation during the cell cycle. J Cell Biol 111:877-92 (1990) PMID:2202738
